One subsystem of OptFlux repository model iOG654, a genome-scale metabolic model of Natronomonas pharaonis: 58 reactions.
The model file names no subsystems; reactions are grouped by the subsystem or pathway that their identifiers have in BiGG, VMH, KEGG or MetaCyc, so a group may be only a fragment of its pathway.

1. 2.4.2.4
   Deoxyinosine + Orthophosphate -> Hypoxanthine + 2-Deoxy-D-ribose 1-phosphate  (intracellular)

2. Inosine:orthophosphate ribosyltransferase
   Inosine + Orthophosphate <-> Hypoxanthine + D-Ribose 1-phosphate  (intracellular)

3. Xanthosine:orthophosphate ribosyltransferase
   Xanthosine + Orthophosphate <-> Xanthine + D-Ribose 1-phosphate  (intracellular)

4. XMP:pyrophosphate phosphoribosyltransferase
   Xanthine + 5-Phospho-alpha-D-ribose 1-diphosphate -> Xanthosine 5'-phosphate + Pyrophosphate + H+  (intracellular)

5. Xanthosine 5'-phosphate phosphohydrolase
   Xanthosine 5'-phosphate + H2O -> Xanthosine + Orthophosphate  (intracellular)

6. Xanthosine-5'-phosphate:L-glutamine amido-ligase (AMP-forming)
   ATP + Xanthosine 5'-phosphate + L-Glutamine + H2O -> AMP + Pyrophosphate + GMP + L-Glutamate + 2 H+  (intracellular)

7. ATP:(d)GMP phosphotransferase
   ATP + GMP <-> ADP + GDP  (intracellular)

8. Guanosine 5'-monophosphate phosphohydrolase
   GMP + H2O -> Guanosine + Orthophosphate  (intracellular)

9. Guanosine:orthophosphate ribosyltransferase
   Guanosine + Orthophosphate <-> Guanine + D-Ribose 1-phosphate  (intracellular)

10. Guanine aminohydrolase
   Guanine + H2O -> Xanthine + NH3 + H+  (intracellular)

11. GMP:pyrophosphate phosphoribosyltransferase
   Guanine + 5-Phospho-alpha-D-ribose 1-diphosphate -> GMP + Pyrophosphate + H+  (intracellular)

12. NADH:guanosine-5'-phosphate oxidoreductase(deaminating)
   IMP + NH3 + NADP+ <-> GMP + NADPH  (intracellular)

13. 2.4.2.4
   Deoxyguanosine + Orthophosphate <-> Guanine + 2-Deoxy-D-ribose 1-phosphate  (intracellular)

14. 2.4.2.4
   Deoxyadenosine + Orthophosphate <-> Adenine + 2-Deoxy-D-ribose 1-phosphate  (intracellular)

15. Adenine aminohydrolase
   Adenine + H2O -> Hypoxanthine + NH3 + H+  (intracellular)

16. AMP:pyrophosphate phosphoribosyltransferase
   Adenine + 5-Phospho-alpha-D-ribose 1-diphosphate -> AMP + Pyrophosphate + H+  (intracellular)

17. Adenosine:orthophosphate ribosyltransferase
   Adenosine + Orthophosphate <-> Adenine + D-Ribose 1-phosphate  (intracellular)

18. ATP phosphohydrolase (protein-secreting)
   ATP + H2O -> ADP + Orthophosphate + H+  (intracellular)

19. ATP pyrophosphate-lyase (cyclizing)
   ATP -> 3',5'-Cyclic AMP + Pyrophosphate + H+  (intracellular)

20. ATP:sulfate adenylyltransferase
   ATP + Sulfate <-> Pyrophosphate + Adenylylsulfate  (intracellular)

21. ATP:adenylylsulfate 3'-phosphotransferase
   ATP + Adenylylsulfate -> ADP + 3'-Phosphoadenylyl sulfate + H+  (intracellular)

22. ATP:nucleoside-diphosphate phosphatransferase
   ATP + GDP <-> ADP + GTP  (intracellular)

23. 1-(5-Phospho-D-ribosyl)-5-amino-4-imidazolecarboxylate carboxy-lyase
   1-(5-Phospho-D-ribosyl)-5-amino-4-imidazolecarboxylate + H+ <-> Aminoimidazole ribotide + CO2  (intracellular)

24. 2'-Deoxyguanosine 5'-diphosphate:oxidized-thioredoxin
   GDP + Thioredoxin -> dGDP + Oxidized thioredoxin + H2O  (intracellular)

25. ATP:nucleoside-diphosphate phosphatransferase
   ATP + dGDP <-> ADP + dGTP  (intracellular)

26. dATP:pyruvate O2-phosphotransferase
   dGTP + Pyruvate -> dGDP + Phosphoenolpyruvate + H+  (intracellular)

27. ATP:(d)GMP phosphotransferase
   ATP + dGMP <-> ADP + dGDP  (intracellular)

28. 2'-Deoxyadenosine 5'-diphosphate:oxidized-thioredoxin
   Thioredoxin + ADP -> dADP + Oxidized thioredoxin + H2O  (intracellular)

29. ATP:AMP phosphotransferase
   ATP + dAMP <-> ADP + dADP  (intracellular)

30. ATP:nucleoside-diphosphate phosphatransferase
   ATP + dADP <-> ADP + dATP  (intracellular)

31. dATP:pyruvate O2-phosphotransferase
   dATP + Pyruvate -> dADP + Phosphoenolpyruvate + H+  (intracellular)

32. Adenosine 5'-monophosphate phosphohydrolase
   AMP + H2O -> Adenosine + Orthophosphate  (intracellular)

33. ATP:nucleoside-diphosphate phosphatransferase
   ATP + ADP <-> ADP + ATP  (intracellular)

34. ATP:AMP phosphotransferase
   ATP + AMP <-> 2 ADP  (intracellular)

35. Urea amidohydrolase
   Urea + H2O -> CO2 + 2 NH3  (intracellular)

36. 2'-Deoxyadenosine 5'-monophosphate phosphohydrolase
   dAMP + H2O -> Deoxyadenosine + Orthophosphate  (intracellular)

37. ATP:nucleoside-diphosphate phosphatransferase
   ATP + IDP <-> ADP + ITP  (intracellular)

38. ATP:carbamate phosphotransferase
   ADP + Carbamoyl phosphate + H+ -> ATP + NH3 + CO2  (intracellular)

39. 2'-Deoxyguanosine 5'-monophosphate phosphohydrolase
   dGMP + H2O -> Deoxyguanosine + Orthophosphate  (intracellular)

40. ADPribose ribophosphohydrolase
   ADPribose + H2O -> AMP + D-Ribose 5-phosphate + 2 H+  (intracellular)

41. 2',3'-Cyclic AMP 3'-nucleotidohydrolase
   2',3'-Cyclic AMP + H2O -> 3'-AMP + H+  (intracellular)

42. ATP:nucleoside-diphosphate phosphatransferase
   ATP + dIDP <-> ADP + dITP  (intracellular)

43. ATP:GTP 3'-pyrophosphotransferase
   ATP + GTP -> AMP + Guanosine 3'-diphosphate 5'-triphosphate + H+  (intracellular)

44. GTP:pyruvate O2-phosphotransferase
   GTP + Pyruvate -> GDP + Phosphoenolpyruvate + H+  (intracellular)

45. 1-(5-Phosphoribosyl)-5-amino-4-carboxyimidazole:L-aspartate ligase
   ATP + 1-(5-Phospho-D-ribosyl)-5-amino-4-imidazolecarboxylate + L-Aspartate <-> ADP + Orthophosphate + 1-(5'-Phosphoribosyl)-5-amino-4-(N-succinocarboxamide)-imidazole + H+  (intracellular)

46. 1-(5'-Phosphoribosyl)-5-amino-4-(N-succinocarboxamide)-imidazole
   1-(5'-Phosphoribosyl)-5-amino-4-(N-succinocarboxamide)-imidazole <-> Fumarate + 1-(5'-Phosphoribosyl)-5-amino-4-imidazolecarboxamide  (intracellular)

47. N6-(1,2-Dicarboxyethyl)AMP AMP-lyase
   N6-(1,2-Dicarboxyethyl)-AMP <-> Fumarate + AMP  (intracellular)

48. 10-Formyltetrahydrofolate:5'-phosphoribosyl-5-amino-4-
   10-Formyltetrahydrofolate + 1-(5'-Phosphoribosyl)-5-amino-4-imidazolecarboxamide <-> Tetrahydrofolate + 1-(5'-Phosphoribosyl)-5-formamido-4-imidazolecarboxamide  (intracellular)

49. 10-Formyltetrahydrofolate:5'-phosphoribosylglycinamide
   10-Formyltetrahydrofolate + 5'-Phosphoribosylglycinamide <-> Tetrahydrofolate + 5'-Phosphoribosyl-N-formylglycinamide  (intracellular)

50. 5'-Phosphoribosylformylglycinamide:L-glutamine amido-ligase
   ATP + 5'-Phosphoribosyl-N-formylglycinamide + L-Glutamine + H2O -> ADP + Orthophosphate + 2-(Formamido)-N1-(5'-phosphoribosyl)acetamidine + L-Glutamate + 2 H+  (intracellular)

51. 2-(Formamido)-N1-(5-phosphoribosyl)acetamidine cyclo-ligase
   ATP + 2-(Formamido)-N1-(5'-phosphoribosyl)acetamidine -> ADP + Orthophosphate + Aminoimidazole ribotide + H+  (intracellular)

52. IMP 1,2-hydrolase (decyclizing)
   IMP + H2O + H+ <-> 1-(5'-Phosphoribosyl)-5-formamido-4-imidazolecarboxamide  (intracellular)

53. 1-(5'-Phosphoribosyl)-5-amino-4-imidazolecarboxamide:pyrophosphate
   1-(5'-Phosphoribosyl)-5-amino-4-imidazolecarboxamide + Pyrophosphate + H+ <-> 5-Amino-4-imidazolecarboxyamide + 5-Phospho-alpha-D-ribose 1-diphosphate  (intracellular)

54. 5-Phosphoribosylamine:pyrophosphate phosphoribosyltransferase
   L-Glutamine + 5-Phospho-alpha-D-ribose 1-diphosphate + H2O -> 5-Phosphoribosylamine + Pyrophosphate + L-Glutamate + 2 H+  (intracellular)

55. 5-Phospho-D-ribosylamine:glycine ligase (ADP-forming)
   ATP + 5-Phosphoribosylamine + Glycine <-> ADP + Orthophosphate + 5'-Phosphoribosylglycinamide + H+  (intracellular)

56. IMP:L-aspartate ligase (GDP-forming)
   GTP + IMP + L-Aspartate -> GDP + Orthophosphate + N6-(1,2-Dicarboxyethyl)-AMP + H+  (intracellular)

57. Inosine 5'-monophosphate phosphohydrolase
   IMP + H2O -> Inosine + Orthophosphate  (intracellular)

58. IMP:NAD+ oxidoreductase
   IMP + NAD+ + H2O -> Xanthosine 5'-phosphate + NADH + H+  (intracellular)

Subsystem: Purine metabolism